FSIP1 (Homo sapiens): relations recorded in Comparative Toxicogenomics Database
Gene-to-gene relations here were derived automatically, often by joining two papers through a shared chemical. They need not mean that one gene acts on the other.

FSIP1 is affected by 4,4'-sulfonyldiphenol [PMID 31601247]; CGP 52608 [PMID 28238834]; Copper [PMID 20971185]; benzo[a]pyrene [PMID 27901495]; bisphenol A [PMID 22574217, 31601247]; cadmium atom [PMID 35955783]; cyclosporin A [PMID 20106945, 27989131]; cytarabine [PMID 21198554]; fulvestrant [PMID 31601247]; hydroquinone [PMID 31256213]; methylmercury chloride [PMID 28001369]; sodium arsenite [PMID 34032870]; valproic acid [PMID 23179753, 25979313, 29154799]; vorinostat [PMID 27188386].
FSIP1 is in a complex with RORA.